# Interleukin-1 receptor-associated kinase 1 (gene IRAK1, UniProt Q2LGB3, BMDBP00458)

Organism: Bos taurus
Type: enzyme
EC: 2.7.11.1
General function: Involved in ATP binding
Specific function: Serine/threonine-protein kinase that plays a critical role in initiating innate immune response against foreign pathogens. Involved in Toll-like receptor (TLR) and IL-1R signaling pathways. Is rapidly recruited by MYD88 to the receptor-signaling complex upon TLR activation. Association with MYD88 leads to IRAK1 phosphorylation by IRAK4 and subsequent autophosphorylation and kinase activation. Phosphorylates E3 ubiquitin ligases Pellino proteins (PELI1, PELI2 and PELI3) to promote pellino-mediated polyubiquitination of IRAK1. Then, the ubiquitin-binding domain of IKBKG/NEMO binds to polyubiquitinated IRAK1 bringing together the IRAK1-MAP3K7/TAK1-TRAF6 complex and the NEMO-IKKA-IKKB complex. In turn, MAP3K7/TAK1 activates IKKs (CHUK/IKKA and IKBKB/IKKB) leading to NF-kappa-B nuclear translocation and activation. Alternatively, phosphorylates TIRAP to promote its ubiquitination and subsequent degradation. Phosphorylates the interferon regulatory factor 7 (IRF7) to induce its activation and translocation to the nucleus, resulting in transcriptional activation of type I IFN genes, which drive the cell in an antiviral state. When sumoylated, translocates to the nucleus and phosphorylates STAT3 (By similarity).

## Associated metabolites
Magnesium; ADP

## Pathways
NF-kB Signaling Pathway (SMP0120926); Toll-Like Receptor Pathway 1 (SMP0120931); Toll-Like Receptor Pathway 2 (SMP0120937)